Differential expression in LCI
Transcriptomic profiling facilitates classification of response to influenza challenge. Emma E. Davenport, et al. J Mol Med (Berl). 2015;93:105-114. PMC4281383, F4

Pathway analysis of differential expression in LCI. The differentially expressed probes between the four moderate/severe LCI samples 48 h post-challenge and the remaining samples were used to determine pathway enrichment with IPA. a Pathways with significant enrichment based on Benjamini-Hochberg (B-H) multiple testing corrected p value <0.01 are shown. The blue bars show the −log(p value). Differentially expressed genes are plotted for each enriched pathway (red upregulated in moderate/severe LCI individuals, green downregulated) with numbers of enriched genes shown in brackets below x-axis labels. b The most significantly enriched pathway, interferon signalling, is shown with enriched genes shaded in colour

Automatic matches of the figure's words to Homo sapiens gene names (unchecked): ADAR, IFIH1, IFI35, IFIT1, IFIT3, IRF9, MX1, PSMB8, C5, C1QB, PARP9, IL1B, IRF7, RPL17, RPS27A, RPS3A, RPSA, ISG15, TANK, ZBP1, PARP14, TNFSF10, ZC3HAV1, SOCS1, TLR7, LSS, IFNG, TYK2, STAT1, STAT2, PIAS1, BAX, OAS1, IFITM2, IFITM1, IRF1, TAP1, IFITM3
